2-dehydro-3-deoxyphosphoheptonate aldolase

Organism: Escherichia coli K-12

Subunits
Phospho-2-dehydro-3-deoxyheptonate aldolase, Tyr-sensitive (aroF, UniProt P00888), 2 copies, EC 2.5.1.54. Involved in catalytic activity. Stereospecific condensation of phosphoenolpyruvate (PEP) and D-erythrose-4-phosphate (E4P) giving rise to 3-deoxy-D- arabino-heptulosonate-7-phosphate (DAHP).
Phospho-2-dehydro-3-deoxyheptonate aldolase, Trp-sensitive (aroH, UniProt P00887), 2 copies, EC 2.5.1.54. Involved in catalytic activity. Stereospecific condensation of phosphoenolpyruvate (PEP) and D-erythrose-4-phosphate (E4P) giving rise to 3-deoxy-D- arabino-heptulosonate-7-phosphate (DAHP).
Phospho-2-dehydro-3-deoxyheptonate aldolase, Phe-sensitive (aroG, UniProt P0AB91), 4 copies, EC 2.5.1.54. Involved in catalytic activity. Stereospecific condensation of phosphoenolpyruvate (PEP) and D-erythrose-4-phosphate (E4P) giving rise to 3-deoxy-D- arabino-heptulosonate-7-phosphate (DAHP).

Reactions catalysed
D-Erythrose 4-phosphate + Water + Phosphoenolpyruvic acid => Phosphate + 3-deoxy-D-arabino-heptulosonate-7-phosphate

Reactions it takes part in
3-deoxy-D-arabino-heptulosonate-7-phosphate synthase, tyrosine-repressible => 2-dehydro-3-deoxyphosphoheptonate aldolase